Organism: Homo sapiens
Source: CollecTRI
Content: signed transcription factor to target gene interactions collected from curated and text-mined resources

Activated targets (1):
- GCLC (glutamate-cysteine ligase catalytic subunit): GOA; PMID 12490281

Repressed targets (1):
- IL6 (interleukin 6): CytReg; PMID 24994901

Targets with no sign in the literature, counted as activated by default (2):
- OXTR (oxytocin receptor): DoRothEA-A, ExTRI, HTRI, TRRUST; PMID 10527846, 16549056
- PER1 (period circadian regulator 1): ExTRI; PMID 17327493

Transcription factor: MAFF (MAF bZIP transcription factor F)
